Reaction: H2O + sn-1-Monooleoylglycerol <-> Glycerol + Oleate (SABIO-RK)

Mus musculus: acylglycerol lipase (EC 3.1.1.23), Mgll (O35678). Source: The serine hydrolase ABHD6 Is a critical regulator of the metabolic syndrome (PMID 24095738).
  H2O + sn-1-Monooleoylglycerol => Glycerol + Oleate
Mus musculus: acylglycerol lipase (EC 3.1.1.23), Abhd6 (Q8R2Y0). Source: The serine hydrolase ABHD6 Is a critical regulator of the metabolic syndrome (PMID 24095738).
  sn-1-Monooleoylglycerol + H2O => Oleate + Glycerol